alpha6beta4 integrin (a6b4 integrin)
Signalling relations curated in SPIKE. Organism: Homo sapiens.
alpha6beta4 integrin 

Complex with members: ITGB4, ITGA6
Downstream: alpha6beta4 integrin inhibits (-) cell detachment by indirect. mediates adhesion of basement membrane via hemidesmosomes in epithelial cells [Oldak 2006, PMID 16391815]